# 2-amino-4-hydroxy-6-hydroxymethyldihydropteridine pyrophosphokinase (folK, PA4728); also called 6-hydroxymethyl-7,8-dihydropterin pyrophosphokinase, PPPK, 7,8-dihydro-6-hydroxymethylpterin-pyrophosphokinase, HPPK

Organism: Pseudomonas aeruginosa PAO1
General function: Involved in 2-amino-4-hydroxy-6-hydroxymethyldihydropteridine diphosphokinase activity
Specific function: ATP + 2-amino-4-hydroxy-6-hydroxymethyl-7,8- dihydropteridine = AMP + (2-amino-4-hydroxy-7,8-dihydropteridin-6- yl)methyl diphosphate

## Metabolites
6-Hydroxymethyl dihydropterin; 6-Hydroxymethyl-dihydropterin pyrophosphate; Adenosine monophosphate; Adenosine triphosphate; Hydrogen ion

## Gene Ontology
Function: 2-amino-4-hydroxy-6-hydroxymethyldihydropteridine diphosphokinase activity; catalytic activity; diphosphotransferase activity; transferase activity; transferase activity, transferring phosphorus-containing groups
Process: cellular aromatic compound metabolic process; cellular metabolic process; folic acid and derivative biosynthetic process; folic acid and derivative metabolic process; metabolic process